Pathway: UDP-N-acetyl-alpha-D-glucosamine biosynthesis
Organism: Brucella suis (strain ATCC 23445 / NCTC 10510)

Class: Nucleotide-sugar biosynthesis

Sub-pathway: N-acetyl-alpha-D-glucosamine 1-phosphate from alpha-D-glucosamine 6-phosphate (route II)
Step 2 of 2: Bifunctional protein GlmU, gene glmU (BSUIS_B0579), UniProt A9WYQ2, EC 2.7.7.23, 2.3.1.157
  alpha-D-glucosamine 1-phosphate + acetyl-CoA = N-acetyl-alpha-D-glucosamine 1-phosphate + CoA + H(+) [RHEA:13725]
  N-acetyl-alpha-D-glucosamine 1-phosphate + UTP + H(+) = UDP-N-acetyl-alpha-D-glucosamine + diphosphate [RHEA:13509]
  Cofactors: Mg(2+)
  Location: Cytoplasm
  Evidence for the pathway: by sequence model

Sub-pathway: UDP-N-acetyl-alpha-D-glucosamine from N-acetyl-alpha-D-glucosamine 1-phosphate
Step 1 of 1: Bifunctional protein GlmU, gene glmU (BSUIS_B0579), UniProt A9WYQ2, EC 2.7.7.23, 2.3.1.157
  alpha-D-glucosamine 1-phosphate + acetyl-CoA = N-acetyl-alpha-D-glucosamine 1-phosphate + CoA + H(+) [RHEA:13725]
  N-acetyl-alpha-D-glucosamine 1-phosphate + UTP + H(+) = UDP-N-acetyl-alpha-D-glucosamine + diphosphate [RHEA:13509]
  Cofactors: Mg(2+)
  Location: Cytoplasm
  Function: Catalyzes the last two sequential reactions in the de novo biosynthetic pathway for UDP-N-acetylglucosamine (UDP-GlcNAc). The C-terminal domain catalyzes the transfer of acetyl group from acetyl coenzyme A to glucosamine-1-phosphate (GlcN-1-P) to produce N-acetylglucosamine-1-phosphate (GlcNAc-1-P), which is converted into UDP-GlcNAc by the transfer of uridine 5-monophosphate (from uridine 5-triphosphate), a reaction catalyzed by the N-terminal domain.
  Evidence for the pathway: by sequence model
